a trans-delta20-39-oxo-40-methyl-C60:1-[acp] (cpd36281) in ModelSEED biochemistry

formula C74H140N3O10PR2S, charge 0; SMILES *[NH2+][C@@H](COP(=O)([O-])OCC(C)(C)[C@@H](O)C(=O)NCCC(=O)NCCSC(=O)CCCCCCCCCCCCCCCCCC/C=C/C(C)CCCCCCCCCCCCCCCCC(=O)C(C)CCCCCCCCCCCCCCCCCC)C(*)=O

Synonyms: trans-D20-39-oxo-40-Me-C60-1-ACPs

MetaCyc trans-D20-39-oxo-40-Me-C60-1-ACPs

Formed in:
- Acceptor + a trans-delta20-39-hydroxy-40-methyl-C60:1-[acp] <=> Donor-H2 + a trans-delta20-39-oxo-40-methyl-C60:1-[acp] (rxn43903)
Consumed in:
- a trans-delta20-39-oxo-40-methyl-C60:1-[acp] <=> a trans-keto-C61-meroacyl-[acp] (rxn43716)